Predicted human protein complexes, hu.MAP 2.0, confidence level 3 of 5 (1 is the highest)

Complex 00000: FYCO1, TRUB2
Complex 00007: STXBP6, ALS2
Complex 00010: CYFIP1, ABI2, BRK1
Complex 00013: NCKAP5L, EXOC1
Complex 00027: MSRA, DRD2, CAT
Complex 00029: OCIAD1, MAGED2, GNAS, GNAL
Complex 00032: ZC3H11A, POLDIP3, THOC6, THOC3, THOC2, THOC1, THOC7, THOC5
Complex 00033: SNX32, SNX1
Complex 00042: EIF2S2, CDC123, EIF2S3, EIF2S1, PRMT7
Complex 00054: SRRT, PRCC
Complex 00056: SIX2, EYA1
Complex 00078: MON1A, RMC1, SP6
Complex 00080: FAM53B, ERP44, ZFPM1
Complex 00081: IFT70B, IFT70A, IFT27, IFT52, IFT56, IFT74, IFT46, IFT81
Complex 00082: CYBRD1, CDYL
Complex 00086: ARHGAP44, FNBP1L
Complex 00091: NDUFB11, NDUFB6, NDUFB7
Complex 00096: HNRNPM, PSPC1, RTCB, DDX1, TPR
Complex 00100: SLC39A4, GOLM1
Complex 00130: CORO2A, CORO2B
Complex 00131: RPS13, RPS29
Complex 00148: ALDH2, ME2
Complex 00161: TCF12, ID2
Complex 00167: BATF3, JUND
Complex 00168: PRKAB1, PRKAG2, PRKAB2, PRKAG1, PRKAA1, PRKAA2
Complex 00169: CSNK2A2, GPATCH2, ZMYND8, EIF3J, VSX1
Complex 00171: CASP4, CASP5
Complex 00175: HSD17B14, ITPA, ADH5
Complex 00176: ZFX, ZFY
Complex 00187: RBM26, SART3, PRPF4, SNU13, PRPF3, TUT1
Complex 00188: NFYB, NFYA, NFYC
Complex 00191: MCM10, MCMBP, MCM7, MCM3, MCM4, MCM2, MCM5, MCM6
Complex 00210: SELENBP1, MMACHC
Complex 00215: SLC25A5, RPS17, RPL29, RPL10, AAMP
Complex 00227: SUPT16H, SRP72
Complex 00229: SPTAN1, SPTBN1, SPTBN2, AHNAK, FLNB, SPTB
Complex 00234: FOXD4L6, HSPBAP1, FOXD2
Complex 00236: GTPBP4, MRTO4, DDX18
Complex 00239: CBFA2T2, PRDM6
Complex 00242: ZBTB7B, PWWP2B, P4HA3